Antxr1 (MGI:MGI:1916788)
GO-CAM causal activity model. Organism: Mus musculus.

Annotated activities:
- Antxr1 acts causally upstream of or within negative regulation of extracellular matrix assembly [mutant phenotype: PMID 25572963]
- Antxr1 acts causally upstream of or within reproductive process [mutant phenotype: PMID 19617532]
- Antxr1 acts causally upstream of or within blood vessel development [mutant phenotype: PMID 25572963]
- Antxr1 acts causally upstream of or within positive regulation of metallopeptidase activity [mutant phenotype: PMID 25572963]
Other statements:
- Antxr1 (located in cell surface) [sequence orthology: PMID 21129411]
- Antxr1 (located in external side of plasma membrane) [sequence orthology: PMID 21129411]
- Antxr1 (located in plasma membrane) [sequence orthology: PMID 11559528]